Estradiol
Mytilus galloprovincialis, Comparative Toxicogenomics Database, MeSH D004958

Estradiol results in increased expression of mRNA:
- ESR1, ESR2 (PMID 17681682)
- ABCB1 (PMID 27569056)
- CAT (PMID 24316436)

Estradiol results in decreased expression of mRNA:
- CAT, HSPA8, SOD1 (PMID 27569056)

Interactions in context:
- bisindolylmaleimide I inhibits the reaction [Estradiol results in increased expression of CAT mRNA] (PMID 24316436)
- cariporide inhibits the reaction [Estradiol results in increased expression of CAT mRNA] (PMID 24316436)
- Colforsin inhibits the reaction [Estradiol results in increased expression of CAT mRNA] (PMID 24316436)
- diphenyleneiodonium inhibits the reaction [Estradiol results in increased expression of CAT mRNA] (PMID 24316436)
- Wortmannin inhibits the reaction [Estradiol results in increased expression of CAT mRNA] (PMID 24316436)

Effects on cell and tissue processes:
- bisindolylmaleimide I inhibits the reaction [Estradiol results in increased cellular lipid catabolic process], in Hemocytes (PMID 24316436)
- cariporide inhibits the reaction [Estradiol results in increased cellular lipid catabolic process], in Hemocytes (PMID 24316436)
- Colforsin inhibits the reaction [Estradiol results in increased cellular lipid catabolic process], in Hemocytes (PMID 24316436)
- diphenyleneiodonium inhibits the reaction [Estradiol results in increased cellular lipid catabolic process], in Hemocytes (PMID 24316436)
- Estradiol results in increased cellular lipid catabolic process, in Hemocytes (PMID 24316436)
- Go 6976 inhibits the reaction [Estradiol results in increased cellular lipid catabolic process], in Hemocytes (PMID 24316436)
- Wortmannin inhibits the reaction [Estradiol results in increased cellular lipid catabolic process], in Hemocytes (PMID 24316436)
- bisindolylmaleimide I inhibits the reaction [Estradiol results in increased cellular response to DNA damage stimulus], in Hemocytes (PMID 24316436)
- cariporide inhibits the reaction [Estradiol results in increased cellular response to DNA damage stimulus], in Hemocytes (PMID 24316436)
- Colforsin inhibits the reaction [Estradiol results in increased cellular response to DNA damage stimulus], in Hemocytes (PMID 24316436)
- diphenyleneiodonium inhibits the reaction [Estradiol results in increased cellular response to DNA damage stimulus], in Hemocytes (PMID 24316436)
- Estradiol results in increased cellular response to DNA damage stimulus, in Hemocytes (PMID 24316436)
- Go 6976 inhibits the reaction [Estradiol results in increased cellular response to DNA damage stimulus], in Hemocytes (PMID 24316436)
- Wortmannin inhibits the reaction [Estradiol results in increased cellular response to DNA damage stimulus], in Hemocytes (PMID 24316436)
- Estradiol affects larval development, in Body Regions (PMID 27569056)
- bisindolylmaleimide I inhibits the reaction [Estradiol results in increased reactive oxygen species metabolic process], in Hemocytes (PMID 24316436)
- cariporide inhibits the reaction [Estradiol results in increased reactive oxygen species metabolic process], in Hemocytes (PMID 24316436)
- Colforsin inhibits the reaction [Estradiol results in increased reactive oxygen species metabolic process], in Hemocytes (PMID 24316436)
- diphenyleneiodonium inhibits the reaction [Estradiol results in increased reactive oxygen species metabolic process], in Hemocytes (PMID 24316436)
- Estradiol results in increased reactive oxygen species metabolic process, in Hemocytes (PMID 24316436)
- Go 6976 inhibits the reaction [Estradiol results in increased reactive oxygen species metabolic process], in Hemocytes (PMID 24316436)
- Wortmannin inhibits the reaction [Estradiol results in increased reactive oxygen species metabolic process], in Hemocytes (PMID 24316436)
- bisindolylmaleimide I inhibits the reaction [Estradiol results in increased superoxide anion generation], in Hemocytes (PMID 24316436)
- cariporide inhibits the reaction [Estradiol results in increased superoxide anion generation], in Hemocytes (PMID 24316436)
- Colforsin inhibits the reaction [Estradiol results in increased superoxide anion generation], in Hemocytes (PMID 24316436)
- diphenyleneiodonium inhibits the reaction [Estradiol results in increased superoxide anion generation], in Hemocytes (PMID 24316436)
- Estradiol results in increased superoxide anion generation, in Hemocytes (PMID 24316436)
- Go 6976 inhibits the reaction [Estradiol results in increased superoxide anion generation], in Hemocytes (PMID 24316436)
- Wortmannin inhibits the reaction [Estradiol results in increased superoxide anion generation], in Hemocytes (PMID 24316436)
